Pathway figure: Pathway map assigned for MAPKs signalling
Paper: A multi-omics analysis of the grapevine pathogen Lasiodiplodia theobromae reveals that temperature affects the expression of virulence- and pathogenicity-related genes. Carina Félix, et al. Sci Rep. 2019;9:13144. PMC6739476, F7
Automatic matches of the figure's words to Homo sapiens gene names (unchecked): RAI2, MAG, ST14, ROM1, MAL2, MAL, YOD1, MALL, ST2, MIP, CD24

Caption: Pathway map assigned for MAPKs signalling. Omics data obtained for LA-SOL3 are highlighted in pink (gene, transcript and protein levels), grey (gene and transcript levels) and blue (transcript level). This figure was adapted from KEGG software, using a reference pathway to construct the map–.
